Anticarcinogenic Effects of Isothiocyanates on Hepatocellular Carcinoma
Anticarcinogenic Effects of Isothiocyanates on Hepatocellular Carcinoma. Yuting Zhang, et al. Int J Mol Sci. 2022 Nov;23(22):13834. PMC9693344, F2

The regulatory effect of isothiocyanates on Keap1-Nrf2-ARE signaling pathway. Under normal conditions, Nrf2 is anchored into the cytoplasm by binding to Keap1, which facilitates the proteasomal degradation by ubiquitination. Under the action of the chemoprotective inducers ITCs, nascent Nrf2 translocates to the nucleus due to binding of ITCs to the sulfhydryl group of Keap1, and then binds to antioxidant response element (ARE) sequences in the nucleus, promoting the expression of genes and enzymes that regulate redox homeostasis. Red, purple, yellow, and light green ellipses represent ITCs, Nrf2, PBX1, and ub, while orange, dark green, blue, and red boxes represent Gulins3, Keap1, ARE, and sMaf, respectively. ub, ubiquitination; sMaf, small Maf proteins.

Possible Homo sapiens genes, matched automatically to the figure's text: KEAP1, RBX1, NQO1
Possible Mus musculus genes, matched automatically to the figure's text: Keap1, Rbx1, 106821731, Nqo1
